hypothetical protein (PA0257)

Organism: Pseudomonas aeruginosa PAO1
Location: Unknown
General function: DNA integration
Specific function: nucleic acid binding

Gene Ontology
Function: nucleic acid binding
Process: DNA integration